Pcdh11x (MGI:MGI:2442849)
GO-CAM causal activity model. Organism: Mus musculus.

Annotated activities:
- Pcdh11x has protein binding; input Ppp1ca [physical interaction: PMID 15905963]